Possible Homo sapiens genes, matched automatically to the figure's text: NFKB1, IL36A, IL36RN

Caption: Receptor and signaling pathway of IL-38.
Paper: Role of IL-38 and Its Related Cytokines in Inflammation. Xianli Yuan, et al. Mediators Inflamm. 2015;2015:807976. PMC4383490, F2
Pathway figure: Receptor and signaling pathway of IL-38
